A lipid-related gene of Rattus norvegicus (LIPID MAPS Proteome Database).

EC Number: 2.3.1.199
Catalytic Activity: A very-long-chain acyl-CoA + malonyl-CoA = CoA + a very-long-chain 3-oxoacyl-CoA + CO(2)
Similarity: Belongs to the ELO family
KEGG pathways: Fatty acid biosynthesis, elongation, endoplasmic reticulum; Fatty acid elongation
Reactome pathways: Fatty Acyl-CoA Biosynthesis; Fatty acid, triacylglycerol, and ketone body metabolism; Metabolism; Metabolism of lipids and lipoproteins; Synthesis of very long-chain fatty acyl-CoAs; Triglyceride Biosynthesis
GO function: fatty acid elongase activity (IEA)
GO process: fatty acid elongation, monounsaturated fatty acid (IEA); fatty acid elongation, saturated fatty acid (IEA); sphingolipid biosynthetic process (IEA); very long-chain fatty acid biosynthetic process (IEA)
GO component: endoplasmic reticulum (IEA); integral component of membrane (IEA)
Domains: ELO family

Together, these records describe Elovl1, ELOVL fatty acid elongase 1 (Rattus norvegicus).